Ortholog: PsbN protein
KEGG ortholog K02715
Symbol: psbN

Genes in model organisms
  Arabidopsis thaliana (thale cress): psbN
  Oryza sativa japonica (Japanese rice): psbN
  Synechocystis sp. PCC 6803: psbN
